Reaction: Reduced flavin (MNXM728242) + ent-kaur-16-en-19-oate (MNXM728350) + O2 (MNXM735438) = Flavin (MNXM729101) + ent-7alpha-hydroxykaur-16-en-19-oate (MNXM731920) + H2O (WATER)
Not balanced or not checked.
Compounds:
- Reduced flavin (MNXM728242; seedM:cpd21035), C12H11N4O2*, charge 0, SMILES [*]N1C2=CC(C)=C(C)C=C2NC2C(=O)NC(=O)N=C21
- ent-kaur-16-en-19-oate (MNXM728350; chebi:57297), C20H29O2, charge -1, SMILES C=C1C[C@@]23CC[C@H]4[C@@](C)(CCC[C@@]4(C)C(=O)[O-])[C@@H]2CC[C@@H]1C3
- O2 (MNXM735438; chebi:15379), O2, charge 0, SMILES O=O
- Flavin (MNXM729101; seedM:cpd11630), C12H9N4O2*, charge 0, SMILES [*]N1C2=CC(C)=C(C)C=C2N=C2C(=O)NC(=O)N=C21
- ent-7alpha-hydroxykaur-16-en-19-oate (MNXM731920; chebi:57298), C20H29O3, charge -1, SMILES C=C1C[C@]23C[C@H]1CC[C@H]2[C@]1(C)CCC[C@@](C)(C(=O)[O-])[C@H]1C[C@@H]3O
- H2O (WATER; mnx:WATER), H2O, charge 0, SMILES [H]O[H]

The same reaction in each source database:
- ModelSEED: O2 + Kaurenic acid + Reduced flavin = H2O + H+ + (-)-Kaur-16-en-7beta-ol-19-oic acid + Flavin

Names: ent-kaurenoate monooxygenase

Source identifiers: ModelSEED rxn45411
MetaNetX MNXR186290
